Organism: Homo sapiens

Ligands in cell-cell communication lists:
1. TNFSF14 (Tumor necrosis factor ligand superfamily member 14): listed by Baccin 2019 (via LIANA), CellCall (via LIANA), CellChatDB (via LIANA), CellChatDB v2, CellPhoneDB (via LIANA), CellPhoneDB v5, CellTalkDB, Cellinker (via LIANA), ConnectomeDB2025, EMBRACE (via LIANA), Guide to Pharmacology (via LIANA), HPMR (via LIANA), ICELLNET (via LIANA), ICELLNET v2, LIANA consensus, LRdb, NicheNet v1, NicheNet v2, OmniPath ligrecextra, Pavlicev 2017, Qiao 2014, Ramilowski 2015, connectomeDB2020, iTALK; LIGHT signalling; secreted signaling; KEGG: hsa04060; Signaling by Tumor necrosis factor; ligand-receptor; Cytokine: TNF; plasma membrane; secreted ligand; literature supported; stimulation; checkpoint; PMID 11239407, 10318773, 10799510, 9462508, 12571250, 9739048, 26977880
2. LTB (Lymphotoxin-beta): listed by Baccin 2019 (via LIANA), CellPhoneDB (via LIANA), CellPhoneDB v5, CellTalkDB, Cellinker (via LIANA), ConnectomeDB2025, EMBRACE (via LIANA), LRdb, NicheNet v1, NicheNet v2, OmniPath ligrecextra, Pavlicev 2017, Qiao 2014, Ramilowski 2015, connectomeDB2020, iTALK; Signaling by Lipoxin/Leukotriene; ligand-receptor; plasma membrane ligand; literature supported; stimulation; PMID 7995952, 7916655, 8171323, 24248355, 12387745
3. LTA (Lymphotoxin-alpha): listed by Baccin 2019 (via LIANA), CellPhoneDB (via LIANA), CellTalkDB, ConnectomeDB2025, EMBRACE (via LIANA), LRdb, NicheNet v1, NicheNet v2, OmniPath ligrecextra, Pavlicev 2017, Qiao 2014, Ramilowski 2015, connectomeDB2020, iTALK; secreted ligand; inferred from the human pair; literature supported; stimulation; PMID 8171323, 7594541, 7995952
4. TNF (Tumor necrosis factor): listed by Baccin 2019 (via LIANA), EMBRACE (via LIANA), NicheNet v1, NicheNet v2, OmniPath ligrecextra, Pavlicev 2017, Qiao 2014, Ramilowski 2015, iTALK; putative; PMID 24636534, 8171323
5. LTA+LTB: listed by CellChatDB (via LIANA), CellChatDB v2, ICELLNET (via LIANA), LIANA consensus; LT signalling; secreted signaling; PMID 24248355
6. LTB+LTA: listed by ICELLNET v2; Cytokine: TNF; PMID 11239407

Receptor: LTBR
Protein name: Tumor necrosis factor receptor superfamily member 3